Reaction: sodium bromide (MNXM161111) [side 1] = sodium bromide (MNXM161111) [side 2]
Mass and charge balanced. Transport between compartments.
Compounds:
- sodium bromide (MNXM161111; chebi:63004), BrNa, charge 0, SMILES [Br-].[Na+]

The same reaction in each source database:
- ModelSEED: sodium bromide [inside] = sodium bromide [outside]

Names: TrnRxn_cpd30673

Source identifiers: ModelSEED rxn39187
MetaNetX MNXR182792
